A compound

[Properties]
- Formula: C10H9NO2
- Exact mass: 175.0633
- Mol weight: 175.18

[Reactions]
- this compound + Oxygen <=> N-Acetylanthranilate + CO (R05720, EC 1.13.11.48)

This compound is 3-Hydroxy-2-methyl-1H-quinolin-4-one.
KEGG compound C11504

[Cross-references]
- PubChem: 13674
- ChEBI: 29216
- PDB-CCD: HQD[PDBj]
- NIKKAJI: J794.309A
